Phosphatidylethanolamine biosynthesis in Burkholderia cenocepacia (strain ATCC BAA-245 / DSM 16553 / LMG 16656 / NCTC 13227 / J2315 / CF5610) (Burkholderia cepacia (strain J2315))

Class: Phospholipid metabolism

Sub-pathway: phosphatidylethanolamine from CDP-diacylglycerol
Step 2 of 2: Phosphatidylserine decarboxylase proenzyme, gene psd (BceJ2315_23160), UniProt B4E5N4, EC 4.1.1.65
  a 1,2-diacyl-sn-glycero-3-phospho-L-serine + H(+) = a 1,2-diacyl-sn-glycero-3-phosphoethanolamine + CO2 [RHEA:20828]
  Cofactors: pyruvate
  Location: Cell membrane; Peripheral membrane protein
  Evidence for the pathway: by sequence model
